proximal tubule development enabled by ocrl (D. rerio)
Organism: Danio rerio
Type: Gene Ontology causal activity model

Activities:
1. activity of ocrl [mutant phenotype: PMID 31676724]
   is causally upstream of or within pronephric proximal tubule development [mutant phenotype: PMID 31676724]
Other statements:
- molecular_function
- ocrl
- pronephric proximal tubule development

Gene products: ocrl